2-Dechloroethylifosfamide
KEGG compound C16555

Properties:
  Formula: C5H12ClN2O2P
  Exact mass: 198.0325
  Mol weight: 198.59

Reactions:
  Ifosfamide <=> 2-Dechloroethylifosfamide + Chloroacetaldehyde (R08287, EC 1.14.14.1, 1.14.14.-)

Pathways:
  Drug metabolism - cytochrome P450 (map00982)

Cross-references:
  CAS: 53459-55-5
  PubChem: 51090884
  ChEBI: 80562
  J-GLOBAL: J426.679J
